DERL1 (Homo sapiens): relations recorded in Comparative Toxicogenomics Database
Gene-to-gene relations here were derived automatically, often by joining two papers through a shared chemical. They need not mean that one gene acts on the other.

DERL1 has its state changed by ABCB1 [PMID 25728017, 28903495]; ALAD [PMID 16341691, 19515364, 20510440, 28903495, 30025905, 30081045]; ALDH2 [PMID 28212632, 28903495]; BACH1 [PMID 28903495, 36096218]; GCLM [PMID 25728017, 28903495]; GSTT1 [PMID 25728017, 28903495]; HECTD4 [PMID 28212632, 28903495]; MT2A [PMID 22005883, 28903495]; MYL2 [PMID 28212632, 28903495]; SLC11A2 [PMID 25483413, 28903495]; SLC4A7 [PMID 17687451, 28903495]; STIM1 [PMID 24953315, 28903495]; TRPC1 [PMID 24953315, 28903495]; VDR [PMID 19515364, 20692022, 23433214, 28903495].
DERL1 is affected by 17beta-estradiol [PMID 19167446]; 4,4'-sulfonyldiphenol [PMID 34186270]; Bisphenol B [PMID 34186270]; CGP 52608 [PMID 28238834]; Lactic Acid [PMID 30851411]; all-trans-retinoic acid [PMID 20530235, 23724009, 33167477]; benzo[a]pyrene [PMID 27901495]; benzo[a]pyrene diol epoxide I [PMID 19150397, 20018196]; bisphenol A [PMID 33376534, 34186270]; bisphenol F [PMID 34186270]; carcinogenic agent [PMID 22269147]; cyclosporin A [PMID 20106945, 25270620, 25562108, 27989131]; doxorubicin [PMID 29803840, 30261314]; hexadecanoic acid [PMID 30547786]; ivermectin [PMID 32959892]; lead(0) [PMID 28903495]; methylmercury chloride [PMID 28001369]; mutagen [PMID 22269147]; oleic acid [PMID 30547786]; zebularine [PMID 19194470].
DERL1 is in a complex with RORA.